EC 3.1.4.4: phospholipase D

Other names: choline phosphatase; lecithinase D; lipophosphodiesterase II
Class: Hydrolases (EC 3.-.-.-) > Acting on ester bonds (EC 3.1.-.-) > Phosphoric diester hydrolases (EC 3.1.4.-)
Reaction catalysed:
- a 1,2-diacyl-sn-glycero-3-phosphocholine + H2O = a 1,2-diacyl-sn-glycero-3-phosphate + choline + H(+)
Rhea reactions: a 1,2-diacyl-sn-glycero-3-phosphocholine + H2O = a 1,2-diacyl-sn-glycero-3-phosphate + choline + H(+) (RHEA:14445); a 1-O-(1Z-alkenyl)-2-acyl-sn-glycero-3-phosphoethanolamine + H2O = 1-O-(1Z-alkenyl)-2-acyl-sn-glycero-3-phosphate + ethanolamine + H(+) (RHEA:36219); a 1-acyl-sn-glycero-3-phosphocholine + H2O = a 1-acyl-sn-glycero-3-phosphate + choline + H(+) (RHEA:38995)
Comments:
- Also acts on other phosphatidyl esters.
Cofactors recorded on its proteins: Ca(2+) (25), Zn(2+) (5), Fe cation (1), Fe(2+) (1), Mn(2+) (1)

Swiss-Prot proteins (58 in 34 organisms):
- Arabidopsis thaliana (Mouse-ear cress): PLDALPHA1 (Q38882), PLDALPHA2 (Q9SSQ9), PLDALPHA3 (P58766), PLDALPHA4 (Q9C888), PLDBETA1 (P93733), PLDBETA2 (O23078), PLDDELTA (Q9C5Y0), PLDGAMMA1 (Q9T053), PLDGAMMA2 (Q9T051), PLDGAMMA3 (Q9T052), PLDZETA1 (Q9LRZ5), PLPZETA2 (Q9M9W8)
- Bos taurus (Bovine): ENPP2 (A1A4K5), PLD2 (Q0V8L6)
- Brassica oleracea var. capitata (Cabbage): PLD1 (O82549), PLD2 (P55939)
- Caenorhabditis elegans: F09G2.8 (O17405)
- Carica papaya (Papaya): PLD1 (P86387)
- Cricetulus griseus (Chinese hamster) (Cricetulus barabensis griseus): PLD1 (O08684)
- Cynara cardunculus (Cardoon): PLD1 (Q70EW5)
- Dictyostelium discoideum (Social amoeba): pldA (Q54UK0), pldB (Q54WR4), pldC (Q54Z25), pldY (Q54K50), pldZ (Q54SA1)
- Homo sapiens (Human): ENPP2 (Q13822), PLD1 (Q13393), PLD2 (O14939)
- Monkeypox virus (MPXV): OPG057 (A0A7H0DN30)
- Mus musculus (Mouse): Enpp2 (Q9R1E6), Pld1 (Q9Z280), Pld2 (P97813)
- Nicotiana tabacum (Common tobacco): PLD1 (P93400)
- Oryza sativa subsp. japonica (Rice): PLD1 (Q43007), PLD2 (P93844)
- Phytophthora infestans (Potato late blight agent) (Botrytis infestans): PLD (Q5BMR2)
- Rattus norvegicus (Rat): Enpp2 (Q64610), Pld1 (P70496), Pld2 (P70498)
- Ricinus communis (Castor bean): PLD1 (Q41142)
- Rickettsia bellii (strain RML369-C): pld (Q1RK58)
- Rickettsia conorii (strain ATCC VR-613 / Malish 7): pld (Q92G53)
- Rickettsia felis (strain ATCC VR-1525 / URRWXCal2) (Rickettsia azadi): pld (Q4UJZ1)
- Rickettsia prowazekii (strain Madrid E): pld (Q9ZCD8)
- Rickettsia typhi (strain ATCC VR-144 / Wilmington): pld (Q68VT0)
- Saccharomyces cerevisiae (strain ATCC 204508 / S288c) (Baker's yeast): SPO14 (P36126)
- Schizosaccharomyces pombe (strain 972 / ATCC 24843) (Fission yeast): pld1 (Q09706)
- Spuriopimpinella brachycarpa (Chamnamul) (Pimpinella brachycarpa): PLD1 (O04883)
- Streptomyces antibioticus: Q53728
- Streptomyces chromofuscus: pld (Q8KRU5)
- Vaccinia virus (strain Ankara) (VACV): OPG057 (O57179)
- Vaccinia virus (strain Copenhagen) (VACV): OPG057 (P20638)
- Vaccinia virus (strain IHD-J) (VACV): OPG057 (P26653)
- Vaccinia virus (strain L-IVP) (VACV): OPG057 (P29885)
- Vaccinia virus (strain Western Reserve) (VACV) (Vaccinia virus (strain WR)): OPG057 (P04021)
- Variola virus (isolate Human/India/Ind3/1967) (VARV) (Smallpox virus): OPG057 (P33815)
- Vigna unguiculata (Cowpea): PLD1 (O04865)
- Zea mays (Maize): PLD1 (Q43270)
